Reaction: neopikromycin (MNXM146298) + 2 H(+) (MNXM1) + 2 Reduced-ferredoxins (MNXM681091) + O2 (MNXM735438) = novapikromycin (MNXM146300) + 2 Oxidized-ferredoxins (MNXM588581) + H2O (WATER)
Mass and charge balanced.
Compounds:
- neopikromycin (MNXM146298; chebi:77350), C28H48NO8, charge 1, SMILES C[C@H]1C(=O)O[C@H]([C@@H](C)O)[C@H](C)/C=C/C(=O)[C@H](C)C[C@H](C)[C@H](O[C@@H]2O[C@H](C)C[C@H]([NH+](C)C)[C@H]2O)[C@@H](C)C1=O
- H(+) (MNXM1; mnx:PROTON), H, charge 1, SMILES [H+]
- Reduced-ferredoxins (MNXM681091; seedM:cpd28082), Fe2S2*8, charge 5, SMILES [*][*][Fe+2]1([*][*])S[Fe+3]([*][*])([*][*])S1
- O2 (MNXM735438; chebi:15379), O2, charge 0, SMILES O=O
- novapikromycin (MNXM146300; chebi:77351), C28H48NO9, charge 1, SMILES C[C@H]1C(=O)O[C@H]([C@@H](C)O)[C@@](C)(O)/C=C/C(=O)[C@H](C)C[C@H](C)[C@H](O[C@@H]2O[C@H](C)C[C@H]([NH+](C)C)[C@H]2O)[C@@H](C)C1=O
- Oxidized-ferredoxins (MNXM588581; seedM:cpd27757), Fe2S2*8, charge 6, SMILES [*][*][Fe+3]1([*][*])S[Fe+3]([*][*])([*][*])S1
- H2O (WATER; mnx:WATER), H2O, charge 0, SMILES [H]O[H]

The same reaction in each source database:
- ModelSEED: O2 + 2 H+ + 2 Reduced-ferredoxins + Neopikromycin = H2O + 2 Oxidized-ferredoxins + Novapikromyin

Names: pikromycin synthase
EC numbers: 1.14.15.33 (pikromycin synthase)
Source identifiers: ModelSEED rxn41798
MetaNetX MNXR184254
